Photochemical cyclization of Alpha-amino esters to access 3-azetidinones
Photochemical cyclization of α-amino esters to access 3-azetidinones. Meemie U. Hwang, et al. Chem Sci. 2026 Feb 3;17(13). PMC12893117, F2

(A) Proposed pathway of the reaction. (B) Potential selectivity challenges. (C) Norrish–Yang photoreaction optimization table. *Reactions conducted at 0.10 mmol scale using acyl imidazole as starting material; yield determined by 1H NMR using 1,3,5-trimethoxybenzene as internal standard. (D) Imidazole group cleavage
